KCNQ2 (Homo sapiens): relations recorded in HumanCyc
Pathway Commons derived these pairs by rule from the database's reactions. Any PMIDs belong to those reactions, and may not test the pair.

KCNQ2 catalyses a step that follows the step catalysed by ATP1A1 [PMID 2430951, 2477373, 2559024, 2838329, 8798450, 8918259 and 64 more]; ATP1A2 [PMID 2430951, 2477373, 2559024, 2838329, 8798450, 8918259 and 64 more]; ATP1A3 [PMID 2430951, 2477373, 2559024, 2838329, 8798450, 8918259 and 64 more]; ATP1A4 [PMID 2430951, 2477373, 2559024, 2838329, 8798450, 8918259 and 64 more]; ATP1B1 [PMID 2430951, 2477373, 2559024, 2838329, 8798450, 8918259 and 64 more]; ATP1B2 [PMID 2430951, 2477373, 2559024, 2838329, 8798450, 8918259 and 64 more]; ATP1B3 [PMID 2430951, 2477373, 2559024, 2838329, 8798450, 8918259 and 64 more]; FXYD2 [PMID 2430951, 2477373, 2559024, 2838329, 8798450, 8918259 and 64 more]; NKAIN1; NKAIN2; NKAIN3; NKAIN4.
KCNQ2 catalyses a step that precedes the step catalysed by ATP1A1 [PMID 2430951, 2477373, 2559024, 2838329, 8798450, 8918259 and 64 more]; ATP1A2 [PMID 2430951, 2477373, 2559024, 2838329, 8798450, 8918259 and 64 more]; ATP1A3 [PMID 2430951, 2477373, 2559024, 2838329, 8798450, 8918259 and 64 more]; ATP1A4 [PMID 2430951, 2477373, 2559024, 2838329, 8798450, 8918259 and 64 more]; ATP1B1 [PMID 2430951, 2477373, 2559024, 2838329, 8798450, 8918259 and 64 more]; ATP1B2 [PMID 2430951, 2477373, 2559024, 2838329, 8798450, 8918259 and 64 more]; ATP1B3 [PMID 2430951, 2477373, 2559024, 2838329, 8798450, 8918259 and 64 more]; FXYD2 [PMID 2430951, 2477373, 2559024, 2838329, 8798450, 8918259 and 64 more]; NKAIN1; NKAIN2; NKAIN3; NKAIN4.
KCNQ2 controls transport of the chemical potassium(1+) [PMID 9023774, 9230439, 9452476, 9831708, 10025409, 10219239 and 51 more].